Organism: Homo sapiens
Source: PhosphoSitePlus regulatory sites

Modified sites with a known effect (2):
- T134 phosphorylation: GPTGAGKtHTMLGSP | domain Kinesin | function: intracellular localization | PMID 35730929
- T463 phosphorylation: QGAPLLStPKRERMV | function: intracellular localization; activity, inhibited | process: cell cycle regulation; cytoskeletal reorganization | protein binding: TUBA4A (disrupted) | PMID 12727876; 27550518; 35730929

Protein: KIF22 (kinesin family member 22)
Protein type: Microtubule-binding; Motor
UniProt: Q14807
